EC 2.1.1.198: 16S rRNA (cytidine1402-2'-O)-methyltransferase (BRENDA)
Reaction: S-adenosyl-L-methionine + cytidine1402 in 16S rRNA = S-adenosyl-L-homocysteine + 2'-O-methylcytidine1402 in 16S rRNA
Class: Transferases > Transferring one-carbon groups > Methyltransferases
Synonyms: RsmI, YraL

Kimura, S.; Suzuki, T. Fine-tuning of the ribosomal decoding center by conserved methyl-modifications in the Escherichia coli 16S rRNA (2010), Nucleic Acids Res., 38, 1341-1352.
Organisms: Escherichia coli
Protein: rsmI (P67087)
Natural substrates and products: S-adenosyl-L-methionine + cytidine1402 in 16S rRNA -> S-adenosyl-L-homocysteine + 2'-O-methylcytidine 1402 in 16S rRNA (the enzyme recognizes the 30S subunit as a substrate, but not the naked 16S rRNA or the tightly-coupled 70S ribosome)
Function: malfunction (strain DELTAyraL produces monomethylated cytosine1402 instead of dimethylated C1402 produced by the wild-type enzyme); physiological function (both the 2'-O-methylation (catalyzed by RsmI) and N4-methylation of C1402 (catalyzed by RsmH) are needed for efficient initiation at the UUG and GUG codon. m4Cm1402 in the 16S rRNA modulates the accuracy of P-site function. The modification is needed for efficient translation initiation at the UUG and GUG codons)
Purification: recombinant protein with N-terminal 6His-tags
Names used: RsmI; YraL

Zhao, M.; Wang, L.; Zhang, H.; Dong, Y.; Gong, Y.; Zhang, L.; Wang, J. Purification, crystallization and preliminary crystallographic analysis of the 16S rRNA methyltransferase RsmI from Escherichia coli (2014), Acta Crystallogr. Sect. F, 70, 1256-1259.
Organisms: Escherichia coli
Natural substrates and products: S-adenosyl-L-methionine + cytidine1402 in 16S rRNA -> S-adenosyl-L-homocysteine + 2'-O-methylcytidine1402 in 16S rRNA
Subunits: x * 31000, SDS-PAGE
Molecular weight: 31000 Da (x * 31000, SDS-PAGE)
Crystal structure: in complex with S-adenosyl-L-methionine, sitting drop vapor diffusion method, using 0.2 M DL-malic acid pH 7.0, 20% (w/v) PEG 3350
Cloning: expressed in Escherichia coli BL21 (DE3) Star cells
Purification: Ni-NTA column chromatography, heparin column chromatography, and Superdex 200 gel filtration
Names used: RsmI

Lioy, V.S.; Goussard, S.; Guerineau, V.; Yoon, E.J.; Courvalin, P.; Galimand, M.; Grillot-Courvalin, C. Aminoglycoside resistance 16S rRNA methyltransferases block endogenous methylation, affect translation efficiency and fitness of the host (2014), RNA, 20, 382-391.
Organisms: Escherichia coli, Escherichia coli BW25113, Escherichia coli MM294
Natural substrates and products: S-adenosyl-L-methionine + cytidine1402 in 16S rRNA -> S-adenosyl-L-homocysteine + 2'-O-methylcytidine1402 in 16S rRNA [Escherichia coli, Escherichia coli BW25113, Escherichia coli MM294]
Function: malfunction (enzyme deletion affects efficiency of non-AUG initiation and the fidelity of translation) [Escherichia coli]
Names used: RsmI [Escherichia coli]

BRENDA reference 758139
Organisms: Escherichia coli
Protein: rsmI (P67087)
Variants: A124L (complete loss of binding affinity, mutation abolishes the side chain-mediating H-bond with SAM); D100K (complete loss of binding affinity, mutation abolishes the side chain-mediating H-bond with SAM); F144A (binding affinities and entropy are moderately affected); Y169A (binding affinity and enthalpy/entropy are very similar to that of the wild-type)
Crystal structure: structure in complex with cofactor SAM, to 2.2 A resolution. RsmI consists of an N-terminal putative RNA-binding domain and a C-terminal catalytic domain with a Rossmann-like fold, and belongs to the class III MTase family. SAM is specifically bound into a negatively charged deep pocket formed by both domains by making extensive contacts. Residues Asp100 and Ala124 are vital for SAM-binding. A base-flipping mechanism of the substrate RNA is possible
Names used: RsmI